Calcitetrol (cpd19498) in ModelSEED biochemistry

formula C27H44O4, charge 0, mass 432.0; SMILES C=C1/C(=C/C=C2\CCC[C@]3(C)[C@@H]([C@H](C)CC[C@@H](O)C(C)(C)O)CC[C@@H]23)C[C@@H](O)C[C@@H]1O; InChIKey WFZKUWGUJVKMHC-DRLBFNKMSA-N

Synonyms: (1S,3R,5Z,7E,24R)-9,10-seco-5,7,10(19)-cholestatriene-1,3,24,25-tetrol; (24R)-24-hydroxycalcitriol; 1,24,25-trihydroxyvitamin D3; 1alpha,24(R),25-trihydroxyvitamin D3; 1alpha,24R,25(OH)3D3; 1alpha,24R,25-trihydroxycholecalciferol; 1alpha,24R,25-trihydroxyvitamin D3

KEGG C18231; MetaCyc CPD-10577

Formed in:
- NADPH + O2 + H+ + Calcitriol => H2O + NADP + Calcitetrol (rxn16357, EC 1.14.13.126)
- O2 + 2 H+ + Secalciferol + 2 Reduced-adrenal-ferredoxins <=> H2O + Calcitetrol + 2 Oxidized-adrenal-ferredoxins (rxn41950, EC 1.14.15.18)
- O2 + 2 H+ + Calcitriol + 2 Reduced-adrenal-ferredoxins <=> H2O + Calcitetrol + 2 Oxidized-adrenal-ferredoxins (rxn42820)
Consumed in:
- O2 + 2 H+ + Calcitetrol + 2 Reduced-adrenal-ferredoxins <=> 2 H2O + 2 Oxidized-adrenal-ferredoxins + (1S)-1,25-dihydroxy-24-oxocalciol (rxn47412)